Heterotrimeric GTP-binding protein coupled receptor signaling pathway (through G alpha i, adenylate cyclase and cAMP) ( GPCR signaling (G alpha i) ) (part 1 of 13)
Source: INOH, through Pathway Commons. Organism: Homo sapiens.
Genes (224): ADORA1, ADORA2A, ADORA2B, AGT, AGTR1, AGTR2, AREG, AVP, BDNF, BMP10, BMP15, BMP2, BMP3, BMP4, BMP5, BMP6, BMP7, BMP8B, BTC, CALCA, CALCB, CCK, CD40LG, CD80, CD86, CGA, CRH, CSF2, CSF3, CXCL8, CXCR1, CXCR2, DBI, DHH, DLL1, DLL3, DLL4, DRD1, DRD2, DRD3, DRD4, DRD5, EDN1, EDN2, EDN3, EGF, EPO, EREG, FASLG, FGF1, FGF10, FGF11, FGF13, FGF14, FGF16, FGF17, FGF18, FGF19, FGF2, FGF20, FGF21, FGF22, FGF23, FGF3, FGF4, FGF5, FGF6, FGF7, FGF8, FGF9, FSHB, FZD1, FZD10, FZD2, FZD3, FZD4, FZD5, FZD6, FZD7, FZD8, FZD9, GAL, GAST, GCG, GDF10, GDF11, GDF2, GDF3, GDF5, GDF6, GDF7, GDF9, GDNF, GH1, GHRH, GIP, GNAI1, GNAI2, GNB3, GNB5, GNGT2, GNRH1, GRM1, GRM2, GRM3, GRM4, GRM5, GRM6, GRM7, GRM8, GRP, HBEGF, HGF, IFNA1, IFNA10, IFNA13, IFNA14, IFNA16, IFNA17, IFNA2, IFNA21, IFNA4, IFNA5, IFNA6, IFNA7, IFNA8, IFNB1, IFNG, IFNW1, IGF1, IGF2, IHH, IL10, IL11, IL12A, IL12B, IL13, IL15, IL16, IL17A, IL18, IL1A, IL1B, IL3, IL4, IL5, IL6, IL7, IL9, INHA, INHBA, INHBB, INHBC, INHBE, INS, JAG1, JAG2, KITLG, KNG1, LEP, LHB, LIF, LTA, MLN, MSTN, NDP, NGF, NODAL, NPPA, NPY, NRG1, NRG2, NRG3, NRG4, NTF3, NTF4, OXT, PDGFA, PDGFB, POMC, PPY, PRL, PRLH, PYY, SCT, SHH, SMO, SST, TAC1, TAC3, TGFA, TGFB1, TGFB2, TGFB3, THPO, TNF, TNFSF10, TRH, TSHB, TXLNA, VEGFA, VEGFB, VEGFC, VEGFD, VIP, WNT1, WNT10A, WNT10B, WNT11, WNT16, WNT2, WNT2B, WNT3, WNT3A, WNT4, WNT5A, WNT5B, WNT6, WNT7A, WNT7B, WNT8A, WNT8B, WNT9A, WNT9B
These relations were computed from reaction records, so a cited paper may support only one of the underlying steps. Where INOH names a whole class, such as kinases, every member is listed, tested or not.

Binary relations derived from the pathway's reactions:
Found in complexes with one another: ADORA1, GNAI1, GNB3, GNGT2 [PMID 14734786, 25733868].
Found in complexes with one another: ADORA1, GNAI2, GNB5, GNGT2 [PMID 14734786].
Found in complexes with one another: ADORA1, AGT [PMID 14734786].
Found in complexes with one another: ADORA1, AREG [PMID 14734786].
Found in complexes with one another: ADORA1, AVP [PMID 14734786].
Found in complexes with one another: ADORA1, BDNF [PMID 14734786].
Found in complexes with one another: ADORA1, BMP10 [PMID 14734786].
Found in complexes with one another: ADORA1, BMP15 [PMID 14734786].
Found in complexes with one another: ADORA1, BMP2 [PMID 14734786].
Found in complexes with one another: ADORA1, BMP3 [PMID 14734786].
Found in complexes with one another: ADORA1, BMP4 [PMID 14734786].
Found in complexes with one another: ADORA1, BMP5 [PMID 14734786].
Found in complexes with one another: ADORA1, BMP6 [PMID 14734786].
Found in complexes with one another: ADORA1, BMP7 [PMID 14734786].
Found in complexes with one another: ADORA1, BMP8B [PMID 14734786].
Found in complexes with one another: ADORA1, BTC [PMID 14734786].
Found in complexes with one another: ADORA1, CALCA [PMID 14734786].
Found in complexes with one another: ADORA1, CALCB [PMID 14734786].
Found in complexes with one another: ADORA1, CCK [PMID 14734786].
Found in complexes with one another: ADORA1, CD40LG [PMID 14734786].
Found in complexes with one another: ADORA1, CD80 [PMID 14734786].
Found in complexes with one another: ADORA1, CD86 [PMID 14734786].
Found in complexes with one another: ADORA1, CGA [PMID 14734786].
Found in complexes with one another: ADORA1, CRH [PMID 14734786].
Found in complexes with one another: ADORA1, CSF2 [PMID 14734786].
Found in complexes with one another: ADORA1, CSF3 [PMID 14734786].
Found in complexes with one another: ADORA1, CXCL8 [PMID 14734786].
Found in complexes with one another: ADORA1, DBI [PMID 14734786].
Found in complexes with one another: ADORA1, DHH [PMID 14734786].
Found in complexes with one another: ADORA1, DLL1 [PMID 14734786].
Found in complexes with one another: ADORA1, DLL3 [PMID 14734786].
Found in complexes with one another: ADORA1, DLL4 [PMID 14734786].
Found in complexes with one another: ADORA1, EDN1 [PMID 14734786].
Found in complexes with one another: ADORA1, EDN2 [PMID 14734786].
Found in complexes with one another: ADORA1, EDN3 [PMID 14734786].
Found in complexes with one another: ADORA1, EGF [PMID 14734786].
Found in complexes with one another: ADORA1, EPO [PMID 14734786].
Found in complexes with one another: ADORA1, EREG [PMID 14734786].
Found in complexes with one another: ADORA1, FASLG [PMID 14734786].
Found in complexes with one another: ADORA1, FGF1 [PMID 14734786].
Found in complexes with one another: ADORA1, FGF10 [PMID 14734786].
Found in complexes with one another: ADORA1, FGF11 [PMID 14734786].
Found in complexes with one another: ADORA1, FGF13 [PMID 14734786].
Found in complexes with one another: ADORA1, FGF14 [PMID 14734786].
Found in complexes with one another: ADORA1, FGF16 [PMID 14734786].
Found in complexes with one another: ADORA1, FGF17 [PMID 14734786].
Found in complexes with one another: ADORA1, FGF18 [PMID 14734786].
Found in complexes with one another: ADORA1, FGF19 [PMID 14734786].
Found in complexes with one another: ADORA1, FGF2 [PMID 14734786].
Found in complexes with one another: ADORA1, FGF20 [PMID 14734786].
Found in complexes with one another: ADORA1, FGF21 [PMID 14734786].
Found in complexes with one another: ADORA1, FGF22 [PMID 14734786].
Found in complexes with one another: ADORA1, FGF23 [PMID 14734786].
Found in complexes with one another: ADORA1, FGF3 [PMID 14734786].
Found in complexes with one another: ADORA1, FGF4 [PMID 14734786].
Found in complexes with one another: ADORA1, FGF5 [PMID 14734786].
Found in complexes with one another: ADORA1, FGF6 [PMID 14734786].
Found in complexes with one another: ADORA1, FGF7 [PMID 14734786].
Found in complexes with one another: ADORA1, FGF8 [PMID 14734786].
Found in complexes with one another: ADORA1, FGF9 [PMID 14734786].
Found in complexes with one another: ADORA1, FSHB [PMID 14734786].
Found in complexes with one another: ADORA1, GAL [PMID 14734786].
Found in complexes with one another: ADORA1, GAST [PMID 14734786].
Found in complexes with one another: ADORA1, GCG [PMID 14734786].
Found in complexes with one another: ADORA1, GDF10 [PMID 14734786].
Found in complexes with one another: ADORA1, GDF11 [PMID 14734786].
Found in complexes with one another: ADORA1, GDF2 [PMID 14734786].
Found in complexes with one another: ADORA1, GDF3 [PMID 14734786].
Found in complexes with one another: ADORA1, GDF5 [PMID 14734786].
Found in complexes with one another: ADORA1, GDF6 [PMID 14734786].
Found in complexes with one another: ADORA1, GDF7 [PMID 14734786].
Found in complexes with one another: ADORA1, GDF9 [PMID 14734786].
Found in complexes with one another: ADORA1, GDNF [PMID 14734786].
Found in complexes with one another: ADORA1, GH1 [PMID 14734786].
Found in complexes with one another: ADORA1, GHRH [PMID 14734786].
Found in complexes with one another: ADORA1, GIP [PMID 14734786].
Found in complexes with one another: ADORA1, GNRH1 [PMID 14734786].
Found in complexes with one another: ADORA1, GRP [PMID 14734786].
Found in complexes with one another: ADORA1, HBEGF [PMID 14734786].
Found in complexes with one another: ADORA1, HGF [PMID 14734786].
Found in complexes with one another: ADORA1, IFNA1 [PMID 14734786].
Found in complexes with one another: ADORA1, IFNA10 [PMID 14734786].
Found in complexes with one another: ADORA1, IFNA13 [PMID 14734786].
Found in complexes with one another: ADORA1, IFNA14 [PMID 14734786].
Found in complexes with one another: ADORA1, IFNA16 [PMID 14734786].
Found in complexes with one another: ADORA1, IFNA17 [PMID 14734786].
Found in complexes with one another: ADORA1, IFNA2 [PMID 14734786].
Found in complexes with one another: ADORA1, IFNA21 [PMID 14734786].
Found in complexes with one another: ADORA1, IFNA4 [PMID 14734786].
Found in complexes with one another: ADORA1, IFNA5 [PMID 14734786].
Found in complexes with one another: ADORA1, IFNA6 [PMID 14734786].
Found in complexes with one another: ADORA1, IFNA7 [PMID 14734786].
Found in complexes with one another: ADORA1, IFNA8 [PMID 14734786].
Found in complexes with one another: ADORA1, IFNB1 [PMID 14734786].
Found in complexes with one another: ADORA1, IFNG [PMID 14734786].
Found in complexes with one another: ADORA1, IFNW1 [PMID 14734786].
Found in complexes with one another: ADORA1, IGF1 [PMID 14734786].
Found in complexes with one another: ADORA1, IGF2 [PMID 14734786].
Found in complexes with one another: ADORA1, IHH [PMID 14734786].
Found in complexes with one another: ADORA1, IL10 [PMID 14734786].
Found in complexes with one another: ADORA1, IL11 [PMID 14734786].
Found in complexes with one another: ADORA1, IL12A [PMID 14734786].
Found in complexes with one another: ADORA1, IL12B [PMID 14734786].
Found in complexes with one another: ADORA1, IL13 [PMID 14734786].
Found in complexes with one another: ADORA1, IL15 [PMID 14734786].
Found in complexes with one another: ADORA1, IL16 [PMID 14734786].
Found in complexes with one another: ADORA1, IL17A [PMID 14734786].
Found in complexes with one another: ADORA1, IL18 [PMID 14734786].
Found in complexes with one another: ADORA1, IL1A [PMID 14734786].
Found in complexes with one another: ADORA1, IL1B [PMID 14734786].
Found in complexes with one another: ADORA1, IL3 [PMID 14734786].
Found in complexes with one another: ADORA1, IL4 [PMID 14734786].
Found in complexes with one another: ADORA1, IL5 [PMID 14734786].
Found in complexes with one another: ADORA1, IL6 [PMID 14734786].
Found in complexes with one another: ADORA1, IL7 [PMID 14734786].
Found in complexes with one another: ADORA1, IL9 [PMID 14734786].
Found in complexes with one another: ADORA1, INHA [PMID 14734786].
Found in complexes with one another: ADORA1, INHBA [PMID 14734786].
Found in complexes with one another: ADORA1, INHBB [PMID 14734786].
Found in complexes with one another: ADORA1, INHBC [PMID 14734786].
Found in complexes with one another: ADORA1, INHBE [PMID 14734786].
Found in complexes with one another: ADORA1, INS [PMID 14734786].
Found in complexes with one another: ADORA1, JAG1 [PMID 14734786].
Found in complexes with one another: ADORA1, JAG2 [PMID 14734786].
Found in complexes with one another: ADORA1, KITLG [PMID 14734786].
Found in complexes with one another: ADORA1, KNG1 [PMID 14734786].
Found in complexes with one another: ADORA1, LEP [PMID 14734786].
Found in complexes with one another: ADORA1, LHB [PMID 14734786].
Found in complexes with one another: ADORA1, LIF [PMID 14734786].
Found in complexes with one another: ADORA1, LTA [PMID 14734786].
Found in complexes with one another: ADORA1, MLN [PMID 14734786].
Found in complexes with one another: ADORA1, MSTN [PMID 14734786].
Found in complexes with one another: ADORA1, NDP [PMID 14734786].
Found in complexes with one another: ADORA1, NGF [PMID 14734786].
Found in complexes with one another: ADORA1, NODAL [PMID 14734786].
Found in complexes with one another: ADORA1, NPPA [PMID 14734786].
Found in complexes with one another: ADORA1, NPY [PMID 14734786].
Found in complexes with one another: ADORA1, NRG1 [PMID 14734786].
Found in complexes with one another: ADORA1, NRG2 [PMID 14734786].
Found in complexes with one another: ADORA1, NRG3 [PMID 14734786].
Found in complexes with one another: ADORA1, NRG4 [PMID 14734786].
Found in complexes with one another: ADORA1, NTF3 [PMID 14734786].
Found in complexes with one another: ADORA1, NTF4 [PMID 14734786].
Found in complexes with one another: ADORA1, OXT [PMID 14734786].
Found in complexes with one another: ADORA1, PDGFA [PMID 14734786].
Found in complexes with one another: ADORA1, PDGFB [PMID 14734786].
Found in complexes with one another: ADORA1, POMC [PMID 14734786].
Found in complexes with one another: ADORA1, PPY [PMID 14734786].
Found in complexes with one another: ADORA1, PRL [PMID 14734786].
Found in complexes with one another: ADORA1, PRLH [PMID 14734786].
Found in complexes with one another: ADORA1, PYY [PMID 14734786].
Found in complexes with one another: ADORA1, SCT [PMID 14734786].
Found in complexes with one another: ADORA1, SHH [PMID 14734786].
Found in complexes with one another: ADORA1, SST [PMID 14734786].
Found in complexes with one another: ADORA1, TAC1 [PMID 14734786].
Found in complexes with one another: ADORA1, TAC3 [PMID 14734786].
Found in complexes with one another: ADORA1, TGFA [PMID 14734786].
Found in complexes with one another: ADORA1, TGFB1 [PMID 14734786].
Found in complexes with one another: ADORA1, TGFB2 [PMID 14734786].
Found in complexes with one another: ADORA1, TGFB3 [PMID 14734786].
Found in complexes with one another: ADORA1, THPO [PMID 14734786].
Found in complexes with one another: ADORA1, TNF [PMID 14734786].
Found in complexes with one another: ADORA1, TNFSF10 [PMID 14734786].
Found in complexes with one another: ADORA1, TRH [PMID 14734786].
Found in complexes with one another: ADORA1, TSHB [PMID 14734786].
Found in complexes with one another: ADORA1, TXLNA [PMID 14734786].
Found in complexes with one another: ADORA1, VEGFA [PMID 14734786].
Found in complexes with one another: ADORA1, VEGFB [PMID 14734786].
Found in complexes with one another: ADORA1, VEGFC [PMID 14734786].
Found in complexes with one another: ADORA1, VEGFD [PMID 14734786].
Found in complexes with one another: ADORA1, VIP [PMID 14734786].
Found in complexes with one another: ADORA1, WNT1 [PMID 14734786].
Found in complexes with one another: ADORA1, WNT10A [PMID 14734786].
Found in complexes with one another: ADORA1, WNT10B [PMID 14734786].
Found in complexes with one another: ADORA1, WNT11 [PMID 14734786].
Found in complexes with one another: ADORA1, WNT16 [PMID 14734786].
Found in complexes with one another: ADORA1, WNT2 [PMID 14734786].
Found in complexes with one another: ADORA1, WNT2B [PMID 14734786].
Found in complexes with one another: ADORA1, WNT3 [PMID 14734786].
Found in complexes with one another: ADORA1, WNT3A [PMID 14734786].
Found in complexes with one another: ADORA1, WNT4 [PMID 14734786].
Found in complexes with one another: ADORA1, WNT5A [PMID 14734786].
Found in complexes with one another: ADORA1, WNT5B [PMID 14734786].
Found in complexes with one another: ADORA1, WNT6 [PMID 14734786].
Found in complexes with one another: ADORA1, WNT7A [PMID 14734786].
Found in complexes with one another: ADORA1, WNT7B [PMID 14734786].
Found in complexes with one another: ADORA1, WNT8A [PMID 14734786].
Found in complexes with one another: ADORA1, WNT8B [PMID 14734786].
Found in complexes with one another: ADORA1, WNT9A [PMID 14734786].
Found in complexes with one another: ADORA1, WNT9B [PMID 14734786].
Found in complexes with one another: ADORA2A, GNAI1, GNB3, GNGT2 [PMID 14734786].
Found in complexes with one another: ADORA2A, GNAI2, GNB5 [PMID 14734786].
Found in complexes with one another: ADORA2A, AGT [PMID 14734786].
Found in complexes with one another: ADORA2A, AREG [PMID 14734786].
Found in complexes with one another: ADORA2A, AVP [PMID 14734786].
Found in complexes with one another: ADORA2A, BDNF [PMID 14734786].
Found in complexes with one another: ADORA2A, BMP10 [PMID 14734786].
Found in complexes with one another: ADORA2A, BMP15 [PMID 14734786].
Found in complexes with one another: ADORA2A, BMP2 [PMID 14734786].
Found in complexes with one another: ADORA2A, BMP3 [PMID 14734786].
Found in complexes with one another: ADORA2A, BMP4 [PMID 14734786].
Found in complexes with one another: ADORA2A, BMP5 [PMID 14734786].
Found in complexes with one another: ADORA2A, BMP6 [PMID 14734786].
Found in complexes with one another: ADORA2A, BMP7 [PMID 14734786].
Found in complexes with one another: ADORA2A, BMP8B [PMID 14734786].
Found in complexes with one another: ADORA2A, BTC [PMID 14734786].
Found in complexes with one another: ADORA2A, CALCA [PMID 14734786].
Found in complexes with one another: ADORA2A, CALCB [PMID 14734786].
Found in complexes with one another: ADORA2A, CCK [PMID 14734786].
Found in complexes with one another: ADORA2A, CD40LG [PMID 14734786].
Found in complexes with one another: ADORA2A, CD80 [PMID 14734786].
Found in complexes with one another: ADORA2A, CD86 [PMID 14734786].
Found in complexes with one another: ADORA2A, CGA [PMID 14734786].
Found in complexes with one another: ADORA2A, CRH [PMID 14734786].
Found in complexes with one another: ADORA2A, CSF2 [PMID 14734786].
Found in complexes with one another: ADORA2A, CSF3 [PMID 14734786].
Found in complexes with one another: ADORA2A, CXCL8 [PMID 14734786].
Found in complexes with one another: ADORA2A, DBI [PMID 14734786].
Found in complexes with one another: ADORA2A, DHH [PMID 14734786].
Found in complexes with one another: ADORA2A, DLL1 [PMID 14734786].
Found in complexes with one another: ADORA2A, DLL3 [PMID 14734786].
Found in complexes with one another: ADORA2A, DLL4 [PMID 14734786].
Found in complexes with one another: ADORA2A, EDN1 [PMID 14734786].
Found in complexes with one another: ADORA2A, EDN2 [PMID 14734786].
Found in complexes with one another: ADORA2A, EDN3 [PMID 14734786].
Found in complexes with one another: ADORA2A, EGF [PMID 14734786].
Found in complexes with one another: ADORA2A, EPO [PMID 14734786].
Found in complexes with one another: ADORA2A, EREG [PMID 14734786].
Found in complexes with one another: ADORA2A, FASLG [PMID 14734786].
Found in complexes with one another: ADORA2A, FGF1 [PMID 14734786].
Found in complexes with one another: ADORA2A, FGF10 [PMID 14734786].
Found in complexes with one another: ADORA2A, FGF11 [PMID 14734786].
Found in complexes with one another: ADORA2A, FGF13 [PMID 14734786].
Found in complexes with one another: ADORA2A, FGF14 [PMID 14734786].
Found in complexes with one another: ADORA2A, FGF16 [PMID 14734786].
Found in complexes with one another: ADORA2A, FGF17 [PMID 14734786].
Found in complexes with one another: ADORA2A, FGF18 [PMID 14734786].
Found in complexes with one another: ADORA2A, FGF19 [PMID 14734786].
Found in complexes with one another: ADORA2A, FGF2 [PMID 14734786].
Found in complexes with one another: ADORA2A, FGF20 [PMID 14734786].
Found in complexes with one another: ADORA2A, FGF21 [PMID 14734786].
Found in complexes with one another: ADORA2A, FGF22 [PMID 14734786].
Found in complexes with one another: ADORA2A, FGF23 [PMID 14734786].
Found in complexes with one another: ADORA2A, FGF3 [PMID 14734786].
Found in complexes with one another: ADORA2A, FGF4 [PMID 14734786].
Found in complexes with one another: ADORA2A, FGF5 [PMID 14734786].
Found in complexes with one another: ADORA2A, FGF6 [PMID 14734786].
Found in complexes with one another: ADORA2A, FGF7 [PMID 14734786].
Found in complexes with one another: ADORA2A, FGF8 [PMID 14734786].
Found in complexes with one another: ADORA2A, FGF9 [PMID 14734786].
Found in complexes with one another: ADORA2A, FSHB [PMID 14734786].
Found in complexes with one another: ADORA2A, GAL [PMID 14734786].
Found in complexes with one another: ADORA2A, GAST [PMID 14734786].
Found in complexes with one another: ADORA2A, GCG [PMID 14734786].
Found in complexes with one another: ADORA2A, GDF10 [PMID 14734786].
Found in complexes with one another: ADORA2A, GDF11 [PMID 14734786].
Found in complexes with one another: ADORA2A, GDF2 [PMID 14734786].
Found in complexes with one another: ADORA2A, GDF3 [PMID 14734786].
Found in complexes with one another: ADORA2A, GDF5 [PMID 14734786].
Found in complexes with one another: ADORA2A, GDF6 [PMID 14734786].
Found in complexes with one another: ADORA2A, GDF7 [PMID 14734786].
Found in complexes with one another: ADORA2A, GDF9 [PMID 14734786].
Found in complexes with one another: ADORA2A, GDNF [PMID 14734786].
Found in complexes with one another: ADORA2A, GH1 [PMID 14734786].
Found in complexes with one another: ADORA2A, GHRH [PMID 14734786].
Found in complexes with one another: ADORA2A, GIP [PMID 14734786].
Found in complexes with one another: ADORA2A, GNRH1 [PMID 14734786].
Found in complexes with one another: ADORA2A, GRP [PMID 14734786].
Found in complexes with one another: ADORA2A, HBEGF [PMID 14734786].
Found in complexes with one another: ADORA2A, HGF [PMID 14734786].
Found in complexes with one another: ADORA2A, IFNA1 [PMID 14734786].
Found in complexes with one another: ADORA2A, IFNA10 [PMID 14734786].
Found in complexes with one another: ADORA2A, IFNA13 [PMID 14734786].
Found in complexes with one another: ADORA2A, IFNA14 [PMID 14734786].
Found in complexes with one another: ADORA2A, IFNA16 [PMID 14734786].
Found in complexes with one another: ADORA2A, IFNA17 [PMID 14734786].
Found in complexes with one another: ADORA2A, IFNA2 [PMID 14734786].
Found in complexes with one another: ADORA2A, IFNA21 [PMID 14734786].
Found in complexes with one another: ADORA2A, IFNA4 [PMID 14734786].
Found in complexes with one another: ADORA2A, IFNA5 [PMID 14734786].
Found in complexes with one another: ADORA2A, IFNA6 [PMID 14734786].
Found in complexes with one another: ADORA2A, IFNA7 [PMID 14734786].
Found in complexes with one another: ADORA2A, IFNA8 [PMID 14734786].
Found in complexes with one another: ADORA2A, IFNB1 [PMID 14734786].
Found in complexes with one another: ADORA2A, IFNG [PMID 14734786].
Found in complexes with one another: ADORA2A, IFNW1 [PMID 14734786].
Found in complexes with one another: ADORA2A, IGF1 [PMID 14734786].
Found in complexes with one another: ADORA2A, IGF2 [PMID 14734786].
Found in complexes with one another: ADORA2A, IHH [PMID 14734786].
Found in complexes with one another: ADORA2A, IL10 [PMID 14734786].
Found in complexes with one another: ADORA2A, IL11 [PMID 14734786].
Found in complexes with one another: ADORA2A, IL12A [PMID 14734786].
Found in complexes with one another: ADORA2A, IL12B [PMID 14734786].
Found in complexes with one another: ADORA2A, IL13 [PMID 14734786].
Found in complexes with one another: ADORA2A, IL15 [PMID 14734786].
Found in complexes with one another: ADORA2A, IL16 [PMID 14734786].
Found in complexes with one another: ADORA2A, IL17A [PMID 14734786].
Found in complexes with one another: ADORA2A, IL18 [PMID 14734786].
Found in complexes with one another: ADORA2A, IL1A [PMID 14734786].
Found in complexes with one another: ADORA2A, IL1B [PMID 14734786].
Found in complexes with one another: ADORA2A, IL3 [PMID 14734786].
Found in complexes with one another: ADORA2A, IL4 [PMID 14734786].
Found in complexes with one another: ADORA2A, IL5 [PMID 14734786].
Found in complexes with one another: ADORA2A, IL6 [PMID 14734786].
Found in complexes with one another: ADORA2A, IL7 [PMID 14734786].
Found in complexes with one another: ADORA2A, IL9 [PMID 14734786].
Found in complexes with one another: ADORA2A, INHA [PMID 14734786].
Found in complexes with one another: ADORA2A, INHBA [PMID 14734786].
Found in complexes with one another: ADORA2A, INHBB [PMID 14734786].
Found in complexes with one another: ADORA2A, INHBC [PMID 14734786].
Found in complexes with one another: ADORA2A, INHBE [PMID 14734786].
Found in complexes with one another: ADORA2A, INS [PMID 14734786].
Found in complexes with one another: ADORA2A, JAG1 [PMID 14734786].
Found in complexes with one another: ADORA2A, JAG2 [PMID 14734786].
Found in complexes with one another: ADORA2A, KITLG [PMID 14734786].
Found in complexes with one another: ADORA2A, KNG1 [PMID 14734786].
Found in complexes with one another: ADORA2A, LEP [PMID 14734786].
Found in complexes with one another: ADORA2A, LHB [PMID 14734786].
Found in complexes with one another: ADORA2A, LIF [PMID 14734786].
Found in complexes with one another: ADORA2A, LTA [PMID 14734786].
Found in complexes with one another: ADORA2A, MLN [PMID 14734786].
Found in complexes with one another: ADORA2A, MSTN [PMID 14734786].
Found in complexes with one another: ADORA2A, NDP [PMID 14734786].
Found in complexes with one another: ADORA2A, NGF [PMID 14734786].
Found in complexes with one another: ADORA2A, NODAL [PMID 14734786].
Found in complexes with one another: ADORA2A, NPPA [PMID 14734786].
Found in complexes with one another: ADORA2A, NPY [PMID 14734786].
Found in complexes with one another: ADORA2A, NRG1 [PMID 14734786].
Found in complexes with one another: ADORA2A, NRG2 [PMID 14734786].
Found in complexes with one another: ADORA2A, NRG3 [PMID 14734786].
Found in complexes with one another: ADORA2A, NRG4 [PMID 14734786].
Found in complexes with one another: ADORA2A, NTF3 [PMID 14734786].
Found in complexes with one another: ADORA2A, NTF4 [PMID 14734786].
Found in complexes with one another: ADORA2A, OXT [PMID 14734786].
Found in complexes with one another: ADORA2A, PDGFA [PMID 14734786].
Found in complexes with one another: ADORA2A, PDGFB [PMID 14734786].
Found in complexes with one another: ADORA2A, POMC [PMID 14734786].
Found in complexes with one another: ADORA2A, PPY [PMID 14734786].
Found in complexes with one another: ADORA2A, PRL [PMID 14734786].
Found in complexes with one another: ADORA2A, PRLH [PMID 14734786].
Found in complexes with one another: ADORA2A, PYY [PMID 14734786].
Found in complexes with one another: ADORA2A, SCT [PMID 14734786].
Found in complexes with one another: ADORA2A, SHH [PMID 14734786].
Found in complexes with one another: ADORA2A, SST [PMID 14734786].
Found in complexes with one another: ADORA2A, TAC1 [PMID 14734786].
Found in complexes with one another: ADORA2A, TAC3 [PMID 14734786].
Found in complexes with one another: ADORA2A, TGFA [PMID 14734786].
Found in complexes with one another: ADORA2A, TGFB1 [PMID 14734786].
Found in complexes with one another: ADORA2A, TGFB2 [PMID 14734786].
Found in complexes with one another: ADORA2A, TGFB3 [PMID 14734786].
Found in complexes with one another: ADORA2A, THPO [PMID 14734786].
Found in complexes with one another: ADORA2A, TNF [PMID 14734786].
Found in complexes with one another: ADORA2A, TNFSF10 [PMID 14734786].
Found in complexes with one another: ADORA2A, TRH [PMID 14734786].
Found in complexes with one another: ADORA2A, TSHB [PMID 14734786].
Found in complexes with one another: ADORA2A, TXLNA [PMID 14734786].
Found in complexes with one another: ADORA2A, VEGFA [PMID 14734786].
Found in complexes with one another: ADORA2A, VEGFB [PMID 14734786].
Found in complexes with one another: ADORA2A, VEGFC [PMID 14734786].
Found in complexes with one another: ADORA2A, VEGFD [PMID 14734786].
Found in complexes with one another: ADORA2A, VIP [PMID 14734786].
Found in complexes with one another: ADORA2A, WNT1 [PMID 14734786].
Found in complexes with one another: ADORA2A, WNT10A [PMID 14734786].
Found in complexes with one another: ADORA2A, WNT10B [PMID 14734786].
Found in complexes with one another: ADORA2A, WNT11 [PMID 14734786].
Found in complexes with one another: ADORA2A, WNT16 [PMID 14734786].
Found in complexes with one another: ADORA2A, WNT2 [PMID 14734786].
Found in complexes with one another: ADORA2A, WNT2B [PMID 14734786].
Found in complexes with one another: ADORA2A, WNT3 [PMID 14734786].
Found in complexes with one another: ADORA2A, WNT3A [PMID 14734786].
Found in complexes with one another: ADORA2A, WNT4 [PMID 14734786].
Found in complexes with one another: ADORA2A, WNT5A [PMID 14734786].
Found in complexes with one another: ADORA2A, WNT5B [PMID 14734786].
Found in complexes with one another: ADORA2A, WNT6 [PMID 14734786].
Found in complexes with one another: ADORA2A, WNT7A [PMID 14734786].
Found in complexes with one another: ADORA2A, WNT7B [PMID 14734786].
Found in complexes with one another: ADORA2A, WNT8A [PMID 14734786].
Found in complexes with one another: ADORA2A, WNT8B [PMID 14734786].
Found in complexes with one another: ADORA2A, WNT9A [PMID 14734786].
Found in complexes with one another: ADORA2A, WNT9B [PMID 14734786].
Found in complexes with one another: ADORA2B, GNAI1, GNB3, GNGT2 [PMID 14734786].
Found in complexes with one another: ADORA2B, GNAI2, GNB5 [PMID 14734786].
Found in complexes with one another: ADORA2B, AGT [PMID 14734786].
Found in complexes with one another: ADORA2B, AREG [PMID 14734786].
Found in complexes with one another: ADORA2B, AVP [PMID 14734786].
Found in complexes with one another: ADORA2B, BDNF [PMID 14734786].
Found in complexes with one another: ADORA2B, BMP10 [PMID 14734786].
Found in complexes with one another: ADORA2B, BMP15 [PMID 14734786].
Found in complexes with one another: ADORA2B, BMP2 [PMID 14734786].
Found in complexes with one another: ADORA2B, BMP3 [PMID 14734786].
Found in complexes with one another: ADORA2B, BMP4 [PMID 14734786].
Found in complexes with one another: ADORA2B, BMP5 [PMID 14734786].
Found in complexes with one another: ADORA2B, BMP6 [PMID 14734786].
Found in complexes with one another: ADORA2B, BMP7 [PMID 14734786].
Found in complexes with one another: ADORA2B, BMP8B [PMID 14734786].
Found in complexes with one another: ADORA2B, BTC [PMID 14734786].
Found in complexes with one another: ADORA2B, CALCA [PMID 14734786].
Found in complexes with one another: ADORA2B, CALCB [PMID 14734786].
Found in complexes with one another: ADORA2B, CCK [PMID 14734786].
Found in complexes with one another: ADORA2B, CD40LG [PMID 14734786].
Found in complexes with one another: ADORA2B, CD80 [PMID 14734786].
Found in complexes with one another: ADORA2B, CD86 [PMID 14734786].
Found in complexes with one another: ADORA2B, CGA [PMID 14734786].
Found in complexes with one another: ADORA2B, CRH [PMID 14734786].
Found in complexes with one another: ADORA2B, CSF2 [PMID 14734786].
Found in complexes with one another: ADORA2B, CSF3 [PMID 14734786].
Found in complexes with one another: ADORA2B, CXCL8 [PMID 14734786].
Found in complexes with one another: ADORA2B, DBI [PMID 14734786].
Found in complexes with one another: ADORA2B, DHH [PMID 14734786].
Found in complexes with one another: ADORA2B, DLL1 [PMID 14734786].
Found in complexes with one another: ADORA2B, DLL3 [PMID 14734786].
Found in complexes with one another: ADORA2B, DLL4 [PMID 14734786].
Found in complexes with one another: ADORA2B, EDN1 [PMID 14734786].
Found in complexes with one another: ADORA2B, EDN2 [PMID 14734786].
Found in complexes with one another: ADORA2B, EDN3 [PMID 14734786].
Found in complexes with one another: ADORA2B, EGF [PMID 14734786].
Found in complexes with one another: ADORA2B, EPO [PMID 14734786].
Found in complexes with one another: ADORA2B, EREG [PMID 14734786].
Found in complexes with one another: ADORA2B, FASLG [PMID 14734786].
Found in complexes with one another: ADORA2B, FGF1 [PMID 14734786].
Found in complexes with one another: ADORA2B, FGF10 [PMID 14734786].
Found in complexes with one another: ADORA2B, FGF11 [PMID 14734786].
Found in complexes with one another: ADORA2B, FGF13 [PMID 14734786].
Found in complexes with one another: ADORA2B, FGF14 [PMID 14734786].
Found in complexes with one another: ADORA2B, FGF16 [PMID 14734786].
Found in complexes with one another: ADORA2B, FGF17 [PMID 14734786].
Found in complexes with one another: ADORA2B, FGF18 [PMID 14734786].
Found in complexes with one another: ADORA2B, FGF19 [PMID 14734786].
Found in complexes with one another: ADORA2B, FGF2 [PMID 14734786].
Found in complexes with one another: ADORA2B, FGF20 [PMID 14734786].
Found in complexes with one another: ADORA2B, FGF21 [PMID 14734786].
Found in complexes with one another: ADORA2B, FGF22 [PMID 14734786].
Found in complexes with one another: ADORA2B, FGF23 [PMID 14734786].
Found in complexes with one another: ADORA2B, FGF3 [PMID 14734786].
Found in complexes with one another: ADORA2B, FGF4 [PMID 14734786].
Found in complexes with one another: ADORA2B, FGF5 [PMID 14734786].
Found in complexes with one another: ADORA2B, FGF6 [PMID 14734786].
Found in complexes with one another: ADORA2B, FGF7 [PMID 14734786].
Found in complexes with one another: ADORA2B, FGF8 [PMID 14734786].
Found in complexes with one another: ADORA2B, FGF9 [PMID 14734786].